Organism: Pseudomonas aeruginosa PAO1
Location: Cell inner membrane; Multi-pass membrane protein
General function: Involved in transport
Specific function: Specific function unknown

Metabolites:
Hydrogen ion; L-Homoserine; L-Threonine

Gene Ontology:
Component: cell part; membrane

Protein: Inner membrane transporter rhtA (rhtA, PA1360)